Reaction: acyl monophosphate(2-) (CHEBI:59918) + water (CHEBI:15377) => carboxylic acid anion (CHEBI:29067) + hydrogenphosphate (CHEBI:43474) + hydron (CHEBI:15378)

Catalytic residues:
- Arg26 (Arg23 in PDB 2acy chain A, CATH 3.30.70.100): electrostatic stabiliser
- Asn44 (Asn41 in PDB 2acy chain A, CATH 3.30.70.100): modifies pKa

Mechanism proposal 1 (rating 3 of 3): Little is known about the mechanism. A reaction mechanism has been suggested in which the phosphate moiety bound to Arg23 acts as a base, abstracting a proton from a nucleophilic water molecule liganded to Asn41. The transition-state intermediate is stabilised by the phosphate-binding loop.
Step 1. 
References: (PMID:9016712); (PMID:15779887); (PMID:10068458)

The enzyme is acylphosphatase (EC 3.6.1.7), M-CSA entry 923. Reference protein: ACYP1 (P41500) of Bos taurus (Bovine).
Acylphosphatase is one of the smallest enzymes, with only 98 residues. The exact biological function of ACP (Acylphosphatase) is unknown, but may involve regulation in all metabolic pathways involving acylphosphates, especially glycolysis and pyrimidine biosynthesis. It is found in many vertebrate tissues in two homologous isoforms. This entry represents the common type isoform.
